Serine, glycine and the one-carbon cycle: cancer metabolism in full circle
Serine, glycine and the one-carbon cycle: cancer metabolism in full circle. Jason W Locasale. Nat Rev Cancer. ;13(8):572-583. PMC3806315, F4

Schematic of one-carbon metabolism and the transsulfuration pathway. Recent findings have identified roles for these pathways in cancer. Genetic mutations and functional evidence for the existence of a cause of cancer (driver) at this point in the pathway (red), currently available drugs (yellow), and biomarker development (green) are highlighted. The specifics are indicated in , and . Causality is defined as either the presence of a genetic lesion or functional evidence (e.g. overexpression of a pathway component) that enhanced activity at this point in the pathway promotes oncogenesis. The biological outputs of the pathway are in a bold-italic red font. Abbreviations: SAM – S-adenosylmethionine, SAH – S-adenosylhomomocysteine, hCYS – homocysteine, THF – Tetrahydrofolate, mTHF – 5-methyltetrahydrofolate, Me-THF – 5,10 Methylenetetrahydrofolate, F-THF – 10 Formyltetrahydrofolate, DMG – Dimethylglycine, PC – Phosphatidylcholine; PHGDH – phosphoglycerate dehydrogenase, GLDC – Glycine Decarboxylase, TS – Thymidylate Synthase, MAT – Methionine Synthase, B12 – Vitamin B12, GNMT – Glycine N-methyltransferase, MTHFR – Methylenetetrahydrofolate Reductase, TDH/GCAT – Threonine Dehydrogenase/Glycine C-acetyltransferase, ROS – Reactive Oxygen Species. Bidirectional arrows denote reversible steps.

Candidate Homo sapiens genes, from OCR of the figure and alias matching: PHGDH, TDH, GNMT, GLDC, AMD1
Candidate Mus musculus genes, from OCR of the figure and alias matching: Phgdh, Tdh, Gnmt, Gldc, Amd1
